Reaction: (9Z)-hexadecenoyl-CoA [side 1] = (9Z)-hexadecenoyl-CoA [side 2]
Mass and charge balanced. Transport between compartments.
Compounds:
- (9Z)-hexadecenoyl-CoA (MNXM1364251; chebi:61540), C37H60N7O17P3S, charge -4, SMILES CCCCCC/C=C\CCCCCCCC(=O)SCCNC(=O)CCNC(=O)[C@H](O)C(C)(C)COP(=O)([O-])OP(=O)([O-])OC[C@H]1O[C@@H](N2C=NC3=C2N=CN=C3N)[C@H](O)[C@@H]1OP(=O)([O-])[O-]

The same reaction in each source database:
- BiGG: Hexadecenoyl-CoA (n-C16:1CoA) [mitochondrion] = Hexadecenoyl-CoA (n-C16:1CoA) [cytosol]
- VMH: Hexadecenoyl-CoA (n-C16:1CoA) [cytosol] => Hexadecenoyl-CoA (n-C16:1CoA) [mitochondrion]

Names: Postulated transport reaction

Source identifiers: BiGG r1468, VMH r1468
MetaNetX MNXR105477
